Organism: Homo sapiens
Type: enzyme
EC: 2.4.1.1
General function: Involved in phosphorylase activity
Specific function: Phosphorylase is an important allosteric enzyme in carbohydrate metabolism. Enzymes from different sources differ in their regulatory mechanisms and in their natural substrates. However, all known phosphorylases share catalytic and structural properties.
Domains: Phosphorylase (PF00343)

Reactions:
(1,4-alpha-D-glucosyl)(n) + Phosphate = (1,4-alpha-D-glucosyl)(n-1) + Glucose 1-phosphate (experimental data)
reaction R02111 (experimental data)

Pathways:
Glycogen synthetase deficiency (SMP00552); Glycogenosis, Type III. Cori disease, Debrancher glycogenosis (SMP00553); Glycogenosis, Type IV. Amylopectinosis, Anderson disease (SMP00554); Glycogenosis, Type VI. Hers disease (SMP00555); Insulin signaling pathway (map04910); Mucopolysaccharidosis VI. Sly syndrome (SMP00556); Starch and Sucrose Metabolism (SMP00058); Starch and sucrose metabolism (map00500); Sucrase-isomaltase deficiency (SMP00557)

Associated metabolites:
Pyridoxal 5'-phosphate; Adenosine monophosphate; Gluconolactone; Inosinic acid; Glucose 6-phosphate; Phosphate; Glucose 1-phosphate; Amylose; Riboflavin; Purine; Uric acid (PMID 17139284, 17016423)

Gene Ontology:
Biological process: 5-phosphoribose 1-diphosphate biosynthetic process; small molecule metabolic process; glucose homeostasis; glucose metabolic process; carbohydrate metabolic process; glycogen catabolic process
Cellular component: plasma membrane; cytosol; cytoplasm
Function: catalytic activity; transferase activity, transferring hexosyl groups; phosphorylase activity; transferase activity; transferase activity, transferring glycosyl groups; binding; pyridoxal phosphate binding; cofactor binding
Molecular function: vitamin binding; glucose binding; purine nucleobase binding; glycogen phosphorylase activity; bile acid binding; AMP binding; drug binding; protein homodimerization activity; pyridoxal phosphate binding; ATP binding
Process: primary metabolic process; carbohydrate metabolic process; metabolic process

References:
PMID 15489334, PMID 17081983, PMID 19413330, PMID 18083107, PMID 12508121, PMID 2877458, PMID 9536091, PMID 9529348, PMID 3509980, PMID 10980448, PMID 10949035, PMID 12204691

Protein: Glycogen phosphorylase, liver form (gene PYGL, UniProt P06737, HMDBP00370, locus 14q21-q22)